One subsystem of OptFlux repository model iAL1006, a genome-scale metabolic model of an organism that the file does not name: 2 reactions and 3 genes.

1. succinate-semialdehyde:NAD+ oxidoreductase, EC 1.2.1.24
   NAD(+)_C21H27N7O14P2 + H2O_H2O + succinate semialdehyde_C4H6O3 → succinate_C4H6O4 + NADH_C21H29N7O14P2  (mitochondria)
   Genes: (Pc20g02410 or Pc13g03340) or Pc13g07790

2. succinate-semialdehyde:NADP+ oxidoreductase, EC 1.2.1.16
   NADP(+)_C21H28N7O17P3 + H2O_H2O + succinate semialdehyde_C4H6O3 → succinate_C4H6O4 + NADPH_C21H30N7O17P3  (mitochondria)
   Genes: (Pc20g02410 or Pc13g03340) or Pc13g07790

Genes: Pc20g02410, Pc13g03340, Pc13g07790

Subsystem: Glutamate and glutamine metabolism